Measured equilibrium constants and enthalpies of enzyme-catalysed reactions
AMP(aq) + H2O(l) = IMP(aq) + ammonia(aq)
  Larson J.W.; Tewari Y.B.; Goldberg R.N.; J. Chem. Thermodyn. 25 73 (1993). Method: calorimetry.
  - T 298.15 K, pH 7.34, rating A
  - T 298.15 K, pH 7.63, rating A
  - T 298.15 K, pH 7.93, rating A
  - T 298.15 K, pH 8.02, rating A
  - T 298.15 K, pH 8.2, rating A
  - T 298.15 K, pH 8.23, rating A
  - T 298.15 K, pH 8.38, rating A
  - T 304.65 K, pH 7.91, rating A
  - T 298.15 K, pH 7.08, rating A
  - T 298.15 K, pH 8.96, rating A
  - T 310.15 K, pH 7.79, rating A

Thermodynamics of the reactions of AMP deaminase (EC 3.5.4.6), NIST TECRDB.